Parkinson’s Disease and the Metal–Microbiome–Gut–Brain Axis: A Systems Toxicology Approach
Parkinson’s Disease and the Metal–Microbiome–Gut–Brain Axis: A Systems Toxicology Approach. Lady Johanna Forero-Rodríguez, et al. Antioxidants (Basel). 2022 Jan;11(1):71. PMC8773335, F5

Heavy metals and oxidative stress in neuronal cells: the disruption of BBB through metal neurotoxicity and molecular mimicry. (A) Mn, Fe and other toxic metals accumulate within the mitochondria by utilizing the MCU. An increase in oxidative stress insults leads to a dysfunction of the mitochondrial electron transport chain. Metals that are able to bind to ADP via ATP-synthase uniquely uncouples oxidative phosphorylation and ATP formation within the mitochondria. Pb2 has an inhibitory effect on the activity of calmodulin and, consequently, leads to the avoidance of synaptic vesicles release [,,,,,,,]. (B) In the neuronal synapses, PB, Cd, and Mn impair Ca2+ channels (voltage-gated Ca2+ and Ca2+ ATPase) leading to Ca2+ ion avoidance and alterations in ion signaling. Pb2 has an inhibitory effect on the activity of calmodulin and consequently leads to the avoidance of synaptic vesicle release [,]. In the binding sites of postsynaptic cells at the NMDA-receptor/channel, and AMPA disturbances of the postsynaptic potential, leads to the synaptic plasticity and induction of LTP[,,]. (C) Glial cells further increase the production of ROS by mitochondrial damage. Specifically, alterations in antioxidant levels and metal reactions further promote the activation of the NF-kB pathway by the release of proinflammatory cytokines (TNF-α, IL-1, IL-6). Increased cellular damage associated with the accumulation of metals promotes α -synuclein formation in astrocytes leads to the suppression of protective functions and a decrease in glutamate uptake, leading to excitotoxicity in neurons [,,,,,,,]. (D) In endothelial cells, the increase in ROS production promotes the release of metalloproteinase-9 and PGE-2 by endothelial cells. This factor then stimulates both pericytes and glial cells to further promote pro-inflammatory signals and, as a consequence, degrades the extracellular matrix of both tight junctions and BBB permeability [,,]. (E) The interaction of glial cells with ROS leads to mitochondrial damage and the release of proinflammatory cytokines, which are further bolstered by the additional burden of heavy metals. This impairs the essential roles of neuron maintenance by disrupting glutamate/GABA-glutamine shuttling. The expression of EAAT1 and EAAT2 and the activity of glutamine synthetase can be downregulated by the excess of intra-astroglial heavy metals [,,,]. Thus, glutamine catabolism and elevated extracellular glutamate further induces excitotoxicity and neuronal damage, finally leading to neurodegeneration[,,]. Abbreviations: AMPA: α-amino-3-hydroxy-5-methyl-4-isoxazolepropionic acid, DMT1: Divalent metal transporter 1, DAT: dopamine active transporter, EAAT: excitatory amino acid transporter, IL-1: Interleukin-1, IL-6: In-terleukin-6, IL-12: Interleukin-12, JAM: junctional adhesion molecule, LTP: Long term potentiation, MCU: mitochondrial calcium uniporter, MMP-9/-3: metalloproteinase-9/-3, MRP: Multidrug resistance-associated proteins, MTs: metallothioneins, NMDA: N-Methyl-D-Aspartic acid, NADPH oxidase: nicotinamide adenine dinucleotide phosphate oxidase, NF-κB: nuclear factor kappa, PGE-2: Prostaglandin E2, PECAM: Platelet/endothelial cell adhesion mole-cule-1, ROS: Reactive oxygen species, TfR: Transferrin receptor, TNF: Tumor Necrosis Factor, VE-CADHERINE: vascular endothelial cadherin, ZIP: Zinc-imidazolate polymers, ZnT1: zinc transporter protein-1.

Text mining of the figure suggests these Homo sapiens genes: CD2, MMP20, MMP2, MMP9, C2, IL1B, LAT, MCU, CDH5
Text mining of the figure suggests these Mus musculus genes: Cd2, Mmp20, Mmp2, Mmp9, C2, Lat, Mcu, Cdh5
